CGAS-STING pathway activation in MASLD/MASH
Targeting cGAS-STING: modulating the immune landscape of hepatic diseases. Feng Xue, et al. Front Immunol. 2025;16(NA). PMC11911377, F6

Mechanisms of cGAS-STING pathway activation in MASLD/MASH. A high-fat diet contributes to mitochondrial damage and ER oxidative stress, leading to the release of mtDNA and other damage-associated molecular patterns (DAMPs). Cytosolic mtDNA activates the cGAS-STING pathway, resulting in the production of cGAMP. cGAMP acts as a second messenger, binding to and activating STING located on the ER membrane. Activated STING translocates to the Golgi apparatus where it recruits and activates TBK1. TBK1 subsequently phosphorylates IRF3, promoting its dimerization and nuclear translocation. Nuclear IRF3, along with NF-κB, induces the transcription of pro-inflammatory cytokines, contributing to the inflammatory response characteristic of MASLD/MASH. Additionally, dead cells can release dsDNA, which further activates the cGAS-STING pathway, amplifying the inflammatory response

Possible Homo sapiens genes, matched automatically to the figure's text: CD36, FAT1, ATP8A2, MTG1, STING1, IRF3
